A KEGG ortholog group

Functional classification
  KEGG Orthology (KO) > Brite Hierarchies > Protein families: genetic information processing > Chromosome and associated proteins
  KEGG Orthology (KO) > Brite Hierarchies > Protein families: signaling and cellular processes > Cilium and associated proteins
  Chromosome and associated proteins > Eukaryotic type > Centrosome formation proteins > Centrosome duplication proteins > Centriole replication proteins
  Cilium and associated proteins > Primary cilia and associated proteins > Other primary cilia associated proteins

This ortholog is centrosomal protein CEP97.
KEGG ortholog K16717
Symbol: CEP97

Genes in model organisms
  Homo sapiens (human): CEP97
  Mus musculus (house mouse): Cep97
  Drosophila melanogaster (fruit fly): Cep97
  Caenorhabditis elegans (nematode): ccep-97
  Rattus norvegicus (rat): Cep97
  Danio rerio (zebrafish): cep97

References
  Spektor A et al. Cep97 and CP110 suppress a cilia assembly program. Cell 130:678-90 (2007) doi:10.1016/j.cell.2007.06.027
